MNXR158217: Metabolism (Formation/Degradation) of HisMet

Reaction: L-histidine (MNXM1107769) + L-methionine (MNXM738804) = His-Met (MNXM126513) + H2O (WATER)
Mass and charge balanced.

The same reaction in each source database:
- BiGG HISMETr (Metabolism (Formation/Degradation) of HisMet): L-Histidine + L-Methionine = H2O H2O + Histidyl-Methionine
- VMH HISMETr: Water + Histidyl-Methionine => L-methionine + L-histidine
